GUK1 (SGD:S000002862)
Organism: Saccharomyces cerevisiae S288C
Type: Gene Ontology causal activity model

Annotated activities:
- GUK1 has GMP kinase activity [PMID 11063676]
- GUK1 acts in GDP biosynthetic process [PMID 1334480]
Other statements:
- GUK1 (located in cytoplasm) [PMID 14562095]
- GUK1 (located in nucleus) [PMID 14562095]